Network map of Elabela signaling pathway in physiological and pathological conditions
The network map of Elabela signaling pathway in physiological and pathological conditions. Shobha Dagamajalu, et al. J Cell Commun Signal. 2022 Mar;16(1):145-154. PMC8688647, F3

Schematic representation of Elabela-11 and Elabela-32 mediated receptor dependent signaling mechanism involved in protection against Acute Kidney Injury (AKI) and tumor suppressor function in renal cell carcinoma (RCC)

Possible Homo sapiens genes, matched automatically to the figure's text: ATR, H2AX, CHEK1, APLNR, IL6, ICAM1, TNF, TGFB1, CCL2, HAVCR1, CASP3, PARP1, ATG5, ATG7, ATG12, MAP1LC3B2, MAPK1, MAPK3, EIF4EBP1, AKT1, MTOR, RPS6KB1
